FGG: pathway-derived functional interactions
Reactome functional interaction network. Organism: Homo sapiens.

- FGG acts on [activation, catalysis, inhibition] F2.
- FGG acts on [activation] CHUK, F13B, IKBKB, IKBKG, SNAP23.
- FGG acts on and is acted on by [activation, catalysis, same complex, shared input] FAM20C.
- FGG acts on and is acted on by [activation, catalysis] F13A1.
- FGG acts on and is inhibited (-) by [activation, inhibition] PROC, SERPINA5, SERPINC1, SERPIND1, SERPINE2.
- FGG is acted on by [activation] FAM20A.
- FGG is acted on by [catalysis, same complex, shared input] SRC.
- FGG is acted on by [catalysis] PLAT, PTPN1.
- FGG is functionally linked, without direction, to [same complex, shared input] APBB1IP, BCAR1, BTK, CRK, CSK, GRB2, IRAK1, IRAK2, IRAK4, ITGA2B, ITGA5, ITGAD, ITGAM, ITGAV, ITGAX, ITGB1, ITGB2, ITGB3, LY96, MYD88, PLAU, PLAUR, PTK2, RAP1A, RAP1B, SOS1, SYK, TIRAP, TLN1, TLR4, TRAF6.
- FGG is functionally linked, without direction, to [same complex] FGA, FGB, VCL.
- FGG is functionally linked, without direction, to [shared input] PLG.
- FGG is inhibited by (-) [inhibition] CPB2, IRAK3, SIGIRR, SOCS1.